Curated chemical-gene interactions, Comparative Toxicogenomics Database
Organism: Homo sapiens

The compound results in increased expression of mRNA:
- BAK1, BID, CDKN1A, CDKN2A (PMID 35833306)

The compound results in increased expression of protein:
- BAK1, BID, CDKN1A, CDKN2A (PMID 35833306)

The compound results in decreased expression of mRNA:
- BCL2, BCL2L1, CCND1, CDK4 (PMID 35833306)

The compound results in decreased expression of protein:
- BCL2, BCL2L1, CCND1, CDK4 (PMID 35833306)

The compound results in decreased phosphorylation of protein:
- BAD, BAX, RB1 (PMID 35833306)

The compound results in increased cleavage of protein:
- CASP3, CASP9 (PMID 35833306)

The compound results in decreased activity of protein:
- CYP1A2, CYP3A4 (PMID 29753067)

Effects on cell and tissue processes:
- Acetylcysteine inhibits the reaction [the compound results in increased apoptotic process], in Lung, Cell Line, Tumor (PMID 35833306)
- Acetylcysteine inhibits the reaction [the compound results in increased apoptotic process], in A549 Cells (PMID 35833306)
- the compound results in increased apoptotic process, in Lung, Cell Line, Tumor (PMID 35833306)
- the compound results in increased apoptotic process, in A549 Cells (PMID 35833306)
- the compound results in decreased cell population proliferation, in Lung, Cell Line, Tumor (PMID 35833306)
- the compound results in decreased cell population proliferation, in A549 Cells (PMID 35833306)
- the compound results in decreased cellular metabolic process, in Lung, Cell Line, Tumor (PMID 35833306)
- the compound results in decreased cellular metabolic process, in A549 Cells (PMID 35833306)
- [the compound affects mitotic cell cycle process] which results in increased G0 to G1 transition, in A549 Cells (PMID 35833306)
- [the compound affects mitotic cell cycle process] which results in increased G0 to G1 transition, in Lung, Cell Line, Tumor (PMID 35833306)
- Acetylcysteine inhibits the reaction [the compound results in increased mitochondrial depolarization], in Lung, Cell Line, Tumor, Mitochondria (PMID 35833306)
- Acetylcysteine inhibits the reaction [the compound results in increased mitochondrial depolarization], in A549 Cells (PMID 35833306)
- the compound results in increased mitochondrial depolarization, in Lung, Cell Line, Tumor, Mitochondria (PMID 35833306)
- the compound results in increased mitochondrial depolarization, in A549 Cells (PMID 35833306)
- the compound affects mitotic cell cycle process, in A549 Cells (PMID 35833306)
- the compound affects mitotic cell cycle process, in Lung, Cell Line, Tumor (PMID 35833306)
- Acetylcysteine inhibits the reaction [[the compound affects reactive oxygen species metabolic process] which results in increased abundance of Reactive Oxygen Species], in Lung, Cell Line, Tumor, Intracellular Space (PMID 35833306)
- Acetylcysteine inhibits the reaction [[the compound affects reactive oxygen species metabolic process] which results in increased abundance of Reactive Oxygen Species], in A549 Cells, Intracellular Space (PMID 35833306)
- the compound affects reactive oxygen species metabolic process, in Lung, Cell Line, Tumor, Intracellular Space (PMID 35833306)
- the compound affects reactive oxygen species metabolic process, in A549 Cells, Intracellular Space (PMID 35833306)
- [the compound affects reactive oxygen species metabolic process] which results in increased abundance of Reactive Oxygen Species, in Lung, Cell Line, Tumor, Intracellular Space (PMID 35833306)
- [the compound affects reactive oxygen species metabolic process] which results in increased abundance of Reactive Oxygen Species, in A549 Cells, Intracellular Space (PMID 35833306)

Compound: farrerol (MeSH C015881)
